Ptprt
Organism: Mus musculus
Protein name: Receptor-type tyrosine-protein phosphatase T

Receptors in cell-cell communication lists:
- Cdh1 (Cadherin-1): listed by NicheNet v1; predicted
- Dlg4 (MAGUK scaffold protein DLG4): listed by NicheNet v1; predicted
- Egfr (Epidermal growth factor receptor): listed by NicheNet v1; predicted
- Nlgn1 (Neuroligin-1): listed by NicheNet v1; predicted
- Nlgn2 (Neuroligin-2): listed by NicheNet v1; predicted
- Nrxn1 (Neurexin-1): listed by NicheNet v1; predicted
- Nrxn2 (Neurexin-2): listed by NicheNet v1; predicted
- Nrxn3 (Neurexin-3): listed by NicheNet v1; predicted